Kinase maturation complex 1

Organism: Homo sapiens

Subunits
Hsp90 co-chaperone Cdc37 (CDC37, UniProt Q16543). Co-chaperone that binds to numerous kinases and promotes their interaction with the Hsp90 complex, resulting in stabilization and promotion of their activity
Heat shock protein HSP 90-alpha (HSP90AA1, UniProt P07900). Molecular chaperone that promotes the maturation, structural maintenance and proper regulation of specific target proteins involved for instance in cell cycle control and signal transduction. Undergoes a functional cycle that is linked to its ATPase activity which is essential for its chaperone activity. This cycle probably induces conformational changes in the client proteins, thereby causing their activation. Interacts dynamically with various co-chaperones that modulate its substrate recognition, ATPase cycle and chaperone function (PubMed:11274138, PubMed:15577939, PubMed:15937123, PubMed:27353360, PubMed:29127155). Engages with a range of client protein classes via its interaction with various co-chaperone proteins or complexes, that act as adapters, simultaneously able to interact with the specific client and the central chaperone itself (PubMed:29127155). Recruitment of ATP and co-chaperone followed by client protein forms a functional chaperone. After the completion of the chaperoning process, properly folded client protein and co-chaperone leave HSP90 in an ADP-bound partially open conformation and finally, ADP is released from HSP90 which acquires an open conformation for the next cycle (PubMed:27295069, PubMed:26991466). Apart from its chaperone activity, it also plays a role in the regulation of the transcription machinery. HSP90 and its co-chaperones modulate transcription at least at three different levels (PubMed:25973397). In the first place, they alter the steady-state levels of certain transcription factors in response to various physiological cues(PubMed:25973397). Second, they modulate the activity of certain epigenetic modifiers, such as histone deacetylases or DNA methyl transferases, and thereby respond to the change in the environment (PubMed:25973397). Third, they participate in the eviction of histones from the promoter region of certain genes and thereby turn on gene expression (PubMed:25973397). Binds bacterial lipopolysaccharide (LPS) and mediates LPS-induced inflammatory response, including TNF secretion by monocytes (PubMed:11276205). Antagonizes STUB1-mediated inhibition of TGF-beta signaling via inhibition of STUB1-mediated SMAD3 ubiquitination and degradation (PubMed:24613385).
Heat shock protein HSP 90-beta (HSP90AB1, UniProt P08238). Molecular chaperone that promotes the maturation, structural maintenance and proper regulation of specific target proteins involved for instance in cell cycle control and signal transduction. Undergoes a functional cycle that is linked to its ATPase activity. This cycle probably induces conformational changes in the client proteins, thereby causing their activation. Interacts dynamically with various co-chaperones that modulate its substrate recognition, ATPase cycle and chaperone function.
Heat shock 70 kDa protein 4 (HSPA4, UniProt P34932)
Dual specificity mitogen-activated protein kinase kinase 5 (MAP2K5, UniProt Q13163), EC 2.7.12.2. Acts as a scaffold for the formation of a ternary MAP3K2/MAP3K3-MAP3K5-MAPK7 signaling complex. Activation of this pathway appear to play a critical role in protecting cells from stress-induced apopotosis, neuronal survival and cardiac development and angiogenesis
Mitogen-activated protein kinase kinase kinase 3 (MAP3K3, UniProt Q99759), EC 2.7.11.25. Component of a protein kinase signal transduction cascade. Mediates activation of the NF-kappa-B, AP1 and DDIT3 transcriptional regulators
Serine/threonine-protein kinase MARK2 (MARK2, UniProt Q7KZI7), EC 2.7.11.1; 2.7.11.26. Role in epithelial morphogenesis. Modulates the developmental decision to build a columnar versus a hepatic epithelial cell apparently by promoting a switch from a direct to a transcytotic mode of apical protein delivery. Essential for the asymmetric development of membrane domains of polarized epithelial cells. One or more isoforms may play a role in graft rejection
p53 and DNA damage-regulated protein 1 (PDRG1, UniProt Q9NUG6). May play a role in chaperone-mediated protein folding.
Prefoldin subunit 2 (PFDN2, UniProt Q9UHV9). Binds specifically to cytosolic chaperonin (c-CPN) and transfers target proteins to it. Binds to nascent polypeptide chain and promotes folding in an environment in which there are many competing pathways for nonnative proteins.
E3 ubiquitin-protein ligase TRAF7 (TRAF7, UniProt Q6Q0C0), EC 6.3.2.-. E3 ubiquitin ligase capable of auto-ubiquitination, following phosphorylation by MAP3K3. Potentiates MEKK3-mediated activation of the NF-kappa-B, JUN/AP1 and DDIT3 transcriptional regulators. Induces apoptosis when overexpressed.
14-3-3 protein beta/alpha (YWHAB, UniProt P31946). Adapter protein implicated in the regulation of a large spectrum of both general and specialized signaling pathway. Binds to a large number of partners, usually by recognition of a phosphoserine or phosphothreonine motif. Binding generally results in the modulation of the activity of the binding partner. Negative regulator of osteogenesis
14-3-3 protein epsilon (YWHAE, UniProt P62258). Adapter protein implicated in the regulation of a large spectrum of both general and specialized signaling pathways. Binds to a large number of partners, usually by recognition of a phosphoserine or phosphothreonine motif. Binding generally results in the modulation of the activity of the binding partner.
14-3-3 protein gamma (YWHAG, UniProt P61981). Adapter protein implicated in the regulation of a large spectrum of both general and specialized signaling pathway. Binds to a large number of partners, usually by recognition of a phosphoserine or phosphothreonine motif. Binding generally results in the modulation of the activity of the binding partner
14-3-3 protein eta (YWHAH, UniProt Q04917). Adapter protein implicated in the regulation of a large spectrum of both general and specialized signaling pathways. Binds to a large number of partners, usually by recognition of a phosphoserine or phosphothreonine motif. Binding generally results in the modulation of the activity of the binding partner. Negatively regulates the kinase activity of PDPK1.
14-3-3 protein theta (YWHAQ, UniProt P27348). Adapter protein implicated in the regulation of a large spectrum of both general and specialized signaling pathways. Binds to a large number of partners, usually by recognition of a phosphoserine or phosphothreonine motif. Binding generally results in the modulation of the activity of the binding partner. Negatively regulates the kinase activity of PDPK1.
14-3-3 protein zeta/delta (YWHAZ, UniProt P63104). Adapter protein implicated in the regulation of a large spectrum of both general and specialized signaling pathway. Binds to a large number of partners, usually by recognition of a phosphoserine or phosphothreonine motif. Binding generally results in the modulation of the activity of the binding partner